Nitrogen Oxides
Rattus norvegicus, Comparative Toxicogenomics Database, MeSH D009589

Effects on cell and tissue processes:
- [[Gallic Acid results in decreased cellular response to gamma radiation] which affects detection of oxidative stress] which affects the abundance of Nitrogen Oxides, in Kidney (PMID 38894622)
- [[N-(4-methoxybenzyl)-N'-(5-nitro-1,3-thiazol-2-yl)urea results in decreased cellular response to gamma radiation] which affects detection of oxidative stress] which affects the abundance of Nitrogen Oxides, in Kidney (PMID 38894622)
- carvacrol inhibits the reaction [[Thioacetamide results in increased detection of oxidative stress] which results in increased abundance of Nitrogen Oxides], in Liver (PMID 34155936)
- Catechin inhibits the reaction [[Doxorubicin results in increased detection of oxidative stress] which results in increased abundance of Nitrogen Oxides], in Heart (PMID 34427160)
- [Doxorubicin results in increased detection of oxidative stress] which results in increased abundance of Nitrogen Oxides, in Heart (PMID 34427160)
- [Thioacetamide results in increased detection of oxidative stress] which results in increased abundance of Nitrogen Oxides, in Liver (PMID 34155936)
- Ursodeoxycholic Acid inhibits the reaction [[Thioacetamide results in increased detection of oxidative stress] which results in increased abundance of Nitrogen Oxides], in Liver (PMID 34155936)
- [[bisphenol A co-treated with naringin] results in increased negative regulation of nitric oxide biosynthetic process] which results in decreased abundance of Nitrogen Oxides, in Penis (PMID 32428650)
- [bisphenol A results in increased negative regulation of nitric oxide biosynthetic process] which results in decreased abundance of Nitrogen Oxides, in Penis (PMID 32428650)
- naringin inhibits the reaction [[bisphenol A results in increased negative regulation of nitric oxide biosynthetic process] which results in decreased abundance of Nitrogen Oxides], in Penis (PMID 32428650)
- naringin inhibits the reaction [[[NG-Nitroarginine Methyl Ester co-treated with bisphenol A] results in increased negative regulation of nitric oxide biosynthetic process] which results in decreased abundance of Nitrogen Oxides], in Penis (PMID 32428650)
- naringin inhibits the reaction [[NG-Nitroarginine Methyl Ester results in increased negative regulation of nitric oxide biosynthetic process] which results in decreased abundance of Nitrogen Oxides], in Penis (PMID 32428650)
- [[NG-Nitroarginine Methyl Ester co-treated with bisphenol A] results in increased negative regulation of nitric oxide biosynthetic process] which results in decreased abundance of Nitrogen Oxides, in Penis (PMID 32428650)
- [[NG-Nitroarginine Methyl Ester co-treated with naringin] results in increased negative regulation of nitric oxide biosynthetic process] which results in decreased abundance of Nitrogen Oxides, in Penis (PMID 32428650)
- [NG-Nitroarginine Methyl Ester results in increased negative regulation of nitric oxide biosynthetic process] which results in decreased abundance of Nitrogen Oxides, in Plasma (PMID 32479886)
- [NG-Nitroarginine Methyl Ester results in increased negative regulation of nitric oxide biosynthetic process] which results in decreased abundance of Nitrogen Oxides, in Penis (PMID 32428650)
- Sildenafil Citrate inhibits the reaction [[NG-Nitroarginine Methyl Ester results in increased negative regulation of nitric oxide biosynthetic process] which results in decreased abundance of Nitrogen Oxides], in Plasma (PMID 32479886)
- tangeretin inhibits the reaction [[NG-Nitroarginine Methyl Ester results in increased negative regulation of nitric oxide biosynthetic process] which results in decreased abundance of Nitrogen Oxides], in Plasma (PMID 32479886)
- Ascorbic Acid inhibits the reaction [[lipopolysaccharide, E coli O55-B5 results in increased nitric oxide metabolic process] which results in increased abundance of Nitrogen Oxides], in Serum (PMID 30606963)
- [Aspirin affects nitric oxide metabolic process] which results in increased abundance of Nitrogen Oxides, in Stomach (PMID 32295429)
- Caffeine inhibits the reaction [[Dietary Fats affects nitric oxide metabolic process] which results in increased abundance of Nitrogen Oxides], in Liver (PMID 29249184)
- Carvedilol inhibits the reaction [[Aspirin affects nitric oxide metabolic process] which results in increased abundance of Nitrogen Oxides], in Stomach (PMID 32295429)
- [Cyclophosphamide affects nitric oxide metabolic process] which results in increased abundance of Nitrogen Oxides, in Ovary (PMID 32456565)
- [Dietary Fats affects nitric oxide metabolic process] which results in increased abundance of Nitrogen Oxides, in Liver (PMID 29249184)
- [lipopolysaccharide, E coli O55-B5 results in increased nitric oxide metabolic process] which results in increased abundance of Nitrogen Oxides, in Serum (PMID 30606963)
- [Acetic Acid results in increased nitrogen compound metabolic process] which results in increased abundance of Nitrogen Oxides, in Colon (PMID 35595039)
- Plant Extracts inhibits the reaction [[Acetic Acid results in increased nitrogen compound metabolic process] which results in increased abundance of Nitrogen Oxides], in Colon (PMID 35595039)
- Sulfasalazine inhibits the reaction [[Acetic Acid results in increased nitrogen compound metabolic process] which results in increased abundance of Nitrogen Oxides], in Colon (PMID 35595039)
- andrographolide inhibits the reaction [[Freund's Adjuvant results in increased positive regulation of nitric oxide biosynthetic process] which results in increased abundance of Nitrogen Oxides], in Hindlimb, Foot (PMID 32061742)
- celastrol inhibits the reaction [[Doxorubicin results in increased positive regulation of nitric oxide biosynthetic process] which results in increased abundance of Nitrogen Oxides], in Heart (PMID 30588110)
- [Doxorubicin results in increased positive regulation of nitric oxide biosynthetic process] which results in increased abundance of Nitrogen Oxides, in Heart (PMID 30588110)
- [endotoxin, Escherichia coli results in increased positive regulation of nitric oxide biosynthetic process] which results in increased abundance of Nitrogen Oxides, in Plasma (PMID 12006805)
- [Ethanol results in decreased positive regulation of nitric oxide biosynthetic process] which results in decreased abundance of Nitrogen Oxides, in Gastric Mucosa (PMID 18506933)
- [Freund's Adjuvant results in increased positive regulation of nitric oxide biosynthetic process] which results in increased abundance of Nitrogen Oxides, in Hindlimb, Foot (PMID 32061742)
- Methotrexate inhibits the reaction [[Freund's Adjuvant results in increased positive regulation of nitric oxide biosynthetic process] which results in increased abundance of Nitrogen Oxides], in Hindlimb, Foot (PMID 32061742)
- montelukast inhibits the reaction [[Prednisolone results in increased positive regulation of nitric oxide biosynthetic process] which results in increased abundance of Nitrogen Oxides], in Liver (PMID 30276927)
- N-(oxo-5,6-dihydrophenanthridin-2-yl)-N,N-dimethylacetamide hydrochloride inhibits the reaction [[endotoxin, Escherichia coli results in increased positive regulation of nitric oxide biosynthetic process] which results in increased abundance of Nitrogen Oxides], in Plasma (PMID 12006805)
- [Prednisolone results in increased positive regulation of nitric oxide biosynthetic process] which results in increased abundance of Nitrogen Oxides, in Liver (PMID 30276927)
- Quercetin inhibits the reaction [[Ethanol results in decreased positive regulation of nitric oxide biosynthetic process] which results in decreased abundance of Nitrogen Oxides], in Gastric Mucosa (PMID 18506933)
- [Quercetin results in decreased positive regulation of nitric oxide biosynthetic process] which results in decreased abundance of Nitrogen Oxides, in Serum (PMID 18551111)
- [crocin results in decreased response to gamma radiation] which affects the abundance of Nitrogen Oxides, in Testis (PMID 37615252)
